Ligand: Norepinephrine
Organism: Homo sapiens

Receptors in cell-cell communication lists:
- ADRA1A (Alpha-1A adrenergic receptor): listed by MEBOCOST, MetaLinksDB; metabolite receptor; metabolite activation; metabolite binding; score 977
- ADRA1B (Alpha-1B adrenergic receptor): listed by MEBOCOST, MetaLinksDB; metabolite receptor; metabolite activation; metabolite binding; score 975
- ADRA1D (Alpha-1D adrenergic receptor): listed by MEBOCOST, MetaLinksDB; metabolite receptor; metabolite activation; metabolite binding; score 969
- ADRA2A (Alpha-2A adrenergic receptor): listed by MEBOCOST, MetaLinksDB; metabolite receptor; metabolite activation; metabolite binding; score 994
- ADRA2B (Alpha-2B adrenergic receptor): listed by MEBOCOST, MetaLinksDB; metabolite receptor; metabolite activation
- ADRA2C (Alpha-2C adrenergic receptor): listed by MEBOCOST, MetaLinksDB; metabolite receptor; metabolite activation; metabolite binding; score 995
- ADRB1 (Beta-1 adrenergic receptor): listed by MEBOCOST, MetaLinksDB; metabolite receptor; metabolite activation; metabolite binding; score 997
- ADRB2 (Beta-2 adrenergic receptor): listed by MEBOCOST, MetaLinksDB; metabolite receptor; metabolite activation; metabolite binding; score 997
- ADRB3 (Beta-3 adrenergic receptor): listed by MEBOCOST, MetaLinksDB; metabolite receptor; metabolite activation; metabolite binding; score 997
- SLC6A2 (Sodium-dependent noradrenaline transporter): listed by MEBOCOST, MetaLinksDB; metabolite transporter; metabolite inhibition; score 990; metabolite activation
- ACKR3 (Atypical chemokine receptor 3): listed by MetaLinksDB; metabolite binding; score 922
- ADORA1 (Adenosine receptor A1): listed by MetaLinksDB; metabolite activation; metabolite binding; score 933
- ADORA2A (Adenosine receptor A2a): listed by MetaLinksDB; metabolite binding; score 931
- ADORA2B (Adenosine receptor A2b): listed by MetaLinksDB; metabolite binding; score 935
- AGTR1 (Type-1 angiotensin II receptor): listed by MetaLinksDB; metabolite binding; score 943
- AGTR2 (Type-2 angiotensin II receptor): listed by MetaLinksDB; metabolite binding; score 932
- APLNR (Apelin receptor): listed by MetaLinksDB; metabolite binding; score 922
- AVPR1A (Vasopressin V1a receptor): listed by MetaLinksDB; metabolite binding; score 933
- AVPR1B (Vasopressin V1b receptor): listed by MetaLinksDB; metabolite binding; score 249
- AVPR2 (Vasopressin V2 receptor): listed by MetaLinksDB; metabolite binding; score 922
- BDKRB1 (B1 bradykinin receptor): listed by MetaLinksDB; metabolite binding; score 922
- BRS3 (Bombesin receptor subtype-3): listed by MetaLinksDB; metabolite binding; score 249
- CCKAR (Cholecystokinin receptor type A): listed by MetaLinksDB; metabolite binding; score 922
- CCKBR (Gastrin/cholecystokinin type B receptor): listed by MetaLinksDB; metabolite binding; score 922
- CCR1 (C-C chemokine receptor type 1): listed by MetaLinksDB; metabolite binding; score 922
- CCR3 (C-C chemokine receptor type 3): listed by MetaLinksDB; metabolite binding; score 922
- CCR4 (C-C chemokine receptor type 4): listed by MetaLinksDB; metabolite binding; score 922
- CCR5 (C-C chemokine receptor type 5): listed by MetaLinksDB; metabolite binding; score 984; metabolite activation
- CCR9 (C-C chemokine receptor type 9): listed by MetaLinksDB; metabolite binding; score 922
- CNR1 (Cannabinoid receptor 1): listed by MetaLinksDB; metabolite binding; score 987; metabolite inhibition
- CNR2 (Cannabinoid receptor 2): listed by MetaLinksDB; metabolite binding; score 922
- COMT (Catechol O-methyltransferase): listed by MEBOCOST; metabolite enzyme
- CXCR4 (C-X-C chemokine receptor type 4): listed by MetaLinksDB; metabolite binding; score 922
- CXCR6 (C-X-C chemokine receptor type 6): listed by MetaLinksDB; metabolite binding; score 922
- DRD2 (Dopamine receptor D2): listed by MetaLinksDB; metabolite binding; score 990
- DRD3 (Dopamine receptor D3): listed by MetaLinksDB; metabolite binding; score 935
- DRD4 (Dopamine receptor D4): listed by MetaLinksDB; metabolite binding; score 954
- DRD5 (Dopamine receptor D5): listed by MetaLinksDB; metabolite binding; score 940
- EDNRA (Endothelin-1 receptor): listed by MetaLinksDB; metabolite binding; score 966
- EDNRB (Endothelin receptor type B): listed by MetaLinksDB; metabolite binding; score 957
- FFAR4 (Free fatty acid receptor 4): listed by MetaLinksDB; metabolite binding; score 249
- GALR1 (Galanin receptor type 1): listed by MetaLinksDB; metabolite binding; score 943
- GALR2 (Galanin receptor type 2): listed by MetaLinksDB; metabolite binding; score 940
- GALR3 (Galanin receptor type 3): listed by MetaLinksDB; metabolite binding; score 940
- GHSR (Growth hormone secretagogue receptor type 1): listed by MetaLinksDB; metabolite binding; score 940
- GNRHR (Gonadotropin-releasing hormone receptor): listed by MetaLinksDB; metabolite binding; score 922
- GPR119 (Glucose-dependent insulinotropic receptor): listed by MetaLinksDB; metabolite binding; score 249
- GPR12 (G protein-coupled receptor 12): listed by MetaLinksDB; metabolite binding; score 249
- GPR135 (G protein-coupled receptor 135): listed by MetaLinksDB; metabolite binding; score 249
- GPR139 (Probable G protein-coupled receptor 139): listed by MetaLinksDB; metabolite binding; score 249
- GPR142 (G protein-coupled receptor 142): listed by MetaLinksDB; metabolite binding; score 249
- GPR148 (Probable G protein-coupled receptor 148): listed by MetaLinksDB; metabolite binding; score 249
- GPR150 (Probable G protein-coupled receptor 150): listed by MetaLinksDB; metabolite binding; score 249
- GPR151 (G protein-coupled receptor 151): listed by MetaLinksDB; metabolite binding; score 249
- GPR173 (Probable G protein-coupled receptor 173): listed by MetaLinksDB; metabolite binding; score 417
- GPR176 (G protein-coupled receptor 176): listed by MetaLinksDB; metabolite binding; score 249
- GPR19 (Probable G protein-coupled receptor 19): listed by MetaLinksDB; metabolite binding; score 249
- GPR22 (G protein-coupled receptor 22): listed by MetaLinksDB; metabolite binding; score 249
- GPR26 (G protein-coupled receptor 26): listed by MetaLinksDB; metabolite binding; score 249
- GPR27 (Probable G protein-coupled receptor 27): listed by MetaLinksDB; metabolite binding; score 412
- GPR3 (G protein-coupled receptor 3): listed by MetaLinksDB; metabolite binding; score 249
- GPR37 (Prosaposin receptor GPR37): listed by MetaLinksDB; metabolite binding; score 341
- GPR37L1 (G protein-coupled receptor 37-like 1): listed by MetaLinksDB; metabolite binding; score 330
- GPR39 (G protein-coupled receptor 39): listed by MetaLinksDB; metabolite binding; score 249
- GPR45 (Probable G protein-coupled receptor 45): listed by MetaLinksDB; metabolite binding; score 249
- GPR52 (G protein-coupled receptor 52): listed by MetaLinksDB; metabolite binding; score 249
- GPR6 (G protein-coupled receptor 6): listed by MetaLinksDB; metabolite binding; score 249
- GPR61 (G protein-coupled receptor 61): listed by MetaLinksDB; metabolite binding; score 249
- GPR62 (G protein-coupled receptor 62): listed by MetaLinksDB; metabolite binding; score 249
- GPR63 (Probable G protein-coupled receptor 63): listed by MetaLinksDB; metabolite binding; score 249
- GPR65 (G protein-coupled receptor 65): listed by MetaLinksDB; metabolite binding; score 922
- GPR78 (G protein-coupled receptor 78): listed by MetaLinksDB; metabolite binding; score 249
- GPR83 (G protein-coupled receptor 83): listed by MetaLinksDB; metabolite binding; score 249
- GPR84 (G protein-coupled receptor 84): listed by MetaLinksDB; metabolite binding; score 249
- GPR85 (Probable G protein-coupled receptor 85): listed by MetaLinksDB; metabolite binding; score 408
- GPR88 (G protein-coupled receptor 88): listed by MetaLinksDB; metabolite binding; score 249
- GRPR (Gastrin-releasing peptide receptor): listed by MetaLinksDB; metabolite binding; score 922
- HCRTR1 (Orexin/Hypocretin receptor type 1): listed by MetaLinksDB; metabolite binding; score 931
- HCRTR2 (Orexin receptor type 2): listed by MetaLinksDB; metabolite binding; score 922
- HRH2 (Histamine H2 receptor): listed by MetaLinksDB; metabolite binding; score 938
- HRH3 (Histamine H3 receptor): listed by MetaLinksDB; metabolite binding; score 951
- HRH4 (Histamine H4 receptor): listed by MetaLinksDB; metabolite binding; score 935
- HTR1A (5-hydroxytryptamine receptor 1A): listed by MetaLinksDB; metabolite binding; score 963
- HTR1B (5-hydroxytryptamine receptor 1B): listed by MetaLinksDB; metabolite binding; score 941
- HTR1E (5-hydroxytryptamine receptor 1E): listed by MetaLinksDB; metabolite binding; score 922
- HTR1F (5-hydroxytryptamine receptor 1F): listed by MetaLinksDB; metabolite binding; score 934
- HTR2B (5-hydroxytryptamine receptor 2B): listed by MetaLinksDB; metabolite binding; score 937
- HTR2C (5-hydroxytryptamine receptor 2C): listed by MetaLinksDB; metabolite binding; score 958
- HTR4 (5-hydroxytryptamine receptor 4): listed by MetaLinksDB; metabolite binding; score 939
- HTR5A (5-hydroxytryptamine receptor 5A): listed by MetaLinksDB; metabolite binding; score 929
- HTR6 (5-hydroxytryptamine receptor 6): listed by MetaLinksDB; metabolite binding; score 933
- HTR7 (5-hydroxytryptamine receptor 7): listed by MetaLinksDB; metabolite binding; score 972
- KISS1R (KiSS-1 receptor): listed by MetaLinksDB; metabolite binding; score 922
- LPAR1 (Lysophosphatidic acid receptor 1): listed by MetaLinksDB; metabolite binding; score 922
- LPAR2 (Lysophosphatidic acid receptor 2): listed by MetaLinksDB; metabolite binding; score 922
- LPAR3 (Lysophosphatidic acid receptor 3): listed by MetaLinksDB; metabolite binding; score 922
- LTB4R (Leukotriene B4 receptor 1): listed by MetaLinksDB; metabolite binding; score 922
- LTB4R2 (Leukotriene B4 receptor 2): listed by MetaLinksDB; metabolite binding; score 922
- MC1R (Melanocyte-stimulating hormone receptor): listed by MetaLinksDB; metabolite binding; score 922
- MC2R (Adrenocorticotropic hormone receptor): listed by MetaLinksDB; metabolite binding; score 929
- MC3R (Melanocortin receptor 3): listed by MetaLinksDB; metabolite binding; score 934
- MC4R (Melanocortin receptor 4): listed by MetaLinksDB; metabolite binding; score 940
- MC5R (Melanocortin receptor 5): listed by MetaLinksDB; metabolite binding; score 922
- MCHR1 (Melanin-concentrating hormone receptor 1): listed by MetaLinksDB; metabolite binding; score 931
- MCHR2 (Melanin-concentrating hormone receptor 2): listed by MetaLinksDB; metabolite binding; score 922
- MLNR (Motilin receptor): listed by MetaLinksDB; metabolite binding; score 922
- NMBR (Neuromedin-B receptor): listed by MetaLinksDB; metabolite binding; score 922
- NMUR1 (Neuromedin-U receptor 1): listed by MetaLinksDB; metabolite binding; score 922
- NMUR2 (Neuromedin-U receptor 2): listed by MetaLinksDB; metabolite binding; score 922
- NPBWR2 (Neuropeptides B/W receptor type 2): listed by MetaLinksDB; metabolite binding; score 922
- NPFFR1 (Neuropeptide FF receptor 1): listed by MetaLinksDB; metabolite binding; score 928
- NPFFR2 (Neuropeptide FF receptor 2): listed by MetaLinksDB; metabolite binding; score 928
- NPSR1 (Neuropeptide S receptor): listed by MetaLinksDB; metabolite binding; score 922
- NPY1R (Neuropeptide Y receptor type 1): listed by MetaLinksDB; metabolite binding; score 942
- NPY2R (Neuropeptide Y receptor type 2): listed by MetaLinksDB; metabolite binding; score 932
- NPY4R (Neuropeptide Y receptor type 4): listed by MetaLinksDB; metabolite binding; score 922
- NPY5R (Neuropeptide Y receptor type 5): listed by MetaLinksDB; metabolite binding; score 932
- NTSR1 (Neurotensin receptor type 1): listed by MetaLinksDB; metabolite binding; score 922
- NTSR2 (Neurotensin receptor type 2): listed by MetaLinksDB; metabolite binding; score 922
- OPN1LW (Long-wave-sensitive opsin 1): listed by MetaLinksDB; metabolite binding; score 249
- OPN1SW (Short-wave-sensitive opsin 1): listed by MetaLinksDB; metabolite binding; score 249
- OPN3 (Opsin-3): listed by MetaLinksDB; metabolite binding; score 249
- OPN4 (Melanopsin): listed by MetaLinksDB; metabolite binding; score 929
- OPN5 (Opsin-5): listed by MetaLinksDB; metabolite binding; score 249
- OPRD1 (Delta-type opioid receptor): listed by MetaLinksDB; metabolite binding; score 929
- OPRK1 (Kappa-type opioid receptor): listed by MetaLinksDB; metabolite binding; score 956
- OPRL1 (Nociceptin receptor): listed by MetaLinksDB; metabolite binding; score 929
- OPRM1 (Mu-type opioid receptor): listed by MetaLinksDB; metabolite binding; score 963
- OXTR (Oxytocin receptor): listed by MetaLinksDB; metabolite binding; score 950
- PRLHR (Prolactin-releasing peptide receptor): listed by MetaLinksDB; metabolite binding; score 249
- PROKR1 (Prokineticin receptor 1): listed by MetaLinksDB; metabolite binding; score 922
- PROKR2 (Prokineticin receptor 2): listed by MetaLinksDB; metabolite binding; score 922
- PTGDR (Prostaglandin D2 receptor): listed by MetaLinksDB; metabolite binding; score 922
- PTGER1 (Prostaglandin E2 receptor EP1 subtype): listed by MetaLinksDB; metabolite binding; score 928
- PTGER2 (Prostaglandin E2 receptor EP2 subtype): listed by MetaLinksDB; metabolite binding; score 922
- PTGER3 (Prostaglandin E2 receptor EP3 subtype): listed by MetaLinksDB; metabolite binding; score 929
- PTGER4 (Prostaglandin E2 receptor EP4 subtype): listed by MetaLinksDB; metabolite binding; score 922
- PTGFR (Prostaglandin F2-alpha receptor): listed by MetaLinksDB; metabolite binding; score 922
- PTGIR (Prostacyclin receptor): listed by MetaLinksDB; metabolite binding; score 937
- QRFPR (Pyroglutamylated RF-amide peptide receptor): listed by MetaLinksDB; metabolite binding; score 922
- RHO (Rhodopsin): listed by MetaLinksDB; metabolite binding; score 321
- RXFP3 (Relaxin-3 receptor 1): listed by MetaLinksDB; metabolite binding; score 922
- RXFP4 (Relaxin-3 receptor 2): listed by MetaLinksDB; metabolite binding; score 922
- SLC22A1 (Solute carrier family 22 member 1): listed by MEBOCOST; metabolite transporter
- SLC22A2 (Solute carrier family 22 member 2): listed by MEBOCOST; metabolite transporter
- SLC22A3 (Solute carrier family 22 member 3): listed by MEBOCOST; metabolite transporter
- SSTR1 (Somatostatin receptor type 1): listed by MetaLinksDB; metabolite binding; score 928
- SSTR2 (Somatostatin receptor type 2): listed by MetaLinksDB; metabolite binding; score 928
- SSTR4 (Somatostatin receptor type 4): listed by MetaLinksDB; metabolite binding; score 928
- SSTR5 (Somatostatin receptor type 5): listed by MetaLinksDB; metabolite binding; score 932
- TAAR1 (Trace amine-associated receptor 1): listed by MetaLinksDB; metabolite binding; score 988; metabolite activation
- TAAR2 (Trace amine-associated receptor 2): listed by MetaLinksDB; metabolite binding; score 249
- TAAR5 (Trace amine-associated receptor 5): listed by MetaLinksDB; metabolite binding; score 249
- TAAR6 (Trace amine-associated receptor 6): listed by MetaLinksDB; metabolite binding; score 342
- TAAR8 (Trace amine-associated receptor 8): listed by MetaLinksDB; metabolite binding; score 249
- TBXA2R (Thromboxane A2 receptor): listed by MetaLinksDB; metabolite binding; score 963
- TRHR (Thyrotropin-releasing hormone receptor): listed by MetaLinksDB; metabolite binding; score 937
- UTS2R (Urotensin-2 receptor): listed by MetaLinksDB; metabolite binding; score 922